ModelSEED biochemistry: transport reactions without an EC number (part 10 of 32)

5116 reactions.

ps_BS [inside] <=> ps_BS [outside]
  phosphatidylserine vacuolar transport, yeast-specific, rxn09871; BiGG PStg_SC, PStm_SC, PStv_SC; also called phosphatidylserine transport, yeast-specific; obsolete duplicate of rxn09703, rxn09718
Phosphatidylethanolamine [inside] <=> Phosphatidylethanolamine [outside]
  phosphatidylethanolamine vacuolar transport, yeast-specific, rxn09873; BiGG PEtg_SC, PEtm_SC, PEtv_SC; also called phosphatidylethanolamine transport, yeast-specific; obsolete duplicate of rxn09704, rxn09725
H2O [inside] <=> H2O [outside]
  H2O transport, vacuolar, rxn09874; dG'0 0.0 +/- 0.0 kcal/mol (Group contribution); MetaCyc RXN-22387, TRANS-RXN-145, TRANS-RXN0-547, TRANS-RXN0-603; BiGG H2Ot, H2Ot5, H2Oter, H2Otex, H2Otm, H2Otn; Rhea 29667, 29668, 29669, 29670; also called EX_h2o_e; H2O transport; H2O transport via diffusion; H2Otransportviadiffusion; obsolete duplicate of rxn05319, rxn08686, rxn08687, rxn09643, rxn09745, rxn09812, rxn09838, rxn31175, rxn33306, rxn34181
D-Glucose [inside] <=> D-Glucose [outside]
  glucose transport, vacuolar, rxn09875; MetaCyc TRANS-RXN0-574; BiGG GAL2_1, GLCt1, GLCtex, GLCtexi, GLCtv, HXT10_1; Rhea 60376, 60377, 60378, 60379; also called D-glucoseMaltotriose transport via diffusion irreversible; EX_glc_e; Galactose transporter; glucose transport; obsolete duplicate of rxn08617, rxn09679
CO2 [inside] <=> CO2 [outside]
  CO2 vacuolar transport, rxn09876; dG'0 0.0 +/- 0.0 kcal/mol (Group contribution); MetaCyc TRANS-RXN0-545; BiGG CO2t, CO2tex, CO2tg, CO2tm, CO2tn, CO2tp; also called CO2 transport; CO2 transport (diffusion); CO2 transport out via diffusion; CO2 transport via diffusion; obsolete duplicate of rxn05467, rxn08237, rxn08238, rxn09706, rxn09775, rxn09821, rxn09860, rxn31163, rxn33396
0.5 O2 [inside] + 2 H+ [inside] + mql7 [inside] <=> H2O [inside] + 2 H+ [outside] + Menaquinone 7 [inside]
  menaquinol oxidase (7:1 protons), rxn10045; not balanced as written (MI:C:25/H:42)
0.5 O2 [inside] + 4 H+ [inside] + mql7 [inside] <=> H2O [inside] + 4 H+ [outside] + Menaquinone 7 [inside]
  menauinol oxidase (7:2 protons), rxn10046; not balanced as written (MI:C:25/H:42)
H2O [inside] + ATP [inside] + Stachydrine [outside] => ADP [inside] + Phosphate [inside] + H+ [inside] + Stachydrine [inside]
  proline betaine transport in via ABC system, rxn10073; dG'0 -6.3 +/- 0.1 kcal/mol (eQuilibrator); MetaCyc TRANS-RXN-324
0.5 O2 [inside] + 2 H+ [inside] + Ubiquinol-8 [inside] => H2O [inside] + 2 H+ [outside] + Ubiquinone-8 [inside]
  cytochrome oxidase bd (ubiquinol-8: 2 protons), rxn10112; BiGG CYTBD, CYTBDpp; obsolete duplicate of rxn08288
0.5 O2 [inside] + 2.5 H+ [inside] + Ubiquinol-8 [inside] => H2O [inside] + 2.5 H+ [outside] + Ubiquinone-8 [inside]
  cytochrome oxidase bo3 (ubiquinol-8: 2.5 protons), rxn10113; BiGG CYTBO3, CYTBO3pp
H2O [inside] + D-Glucose [inside] + Ubiquinone-8 [outside] => H+ [inside] + GLCN [inside] + Ubiquinol-8 [outside]
  Glucose dehydrogenase (ubiquinone-8 as acceptor), rxn10116; BiGG GLCDe, GLCDpp; obsolete duplicate of rxn08608
H+ [outside] + Nitrate [inside] + Menaquinol 8 [inside] => H2O [inside] + Nitrite [inside] + Menaquinone 8 [inside]
  Nitrate reductase (Menaquinol-8), rxn10121; BiGG NO3R2, NO3R2pp; obsolete duplicate of rxn09003
H+ [inside] + (CH3)3NO [inside] + Menaquinol 8 [outside] => H2O [inside] + (CH3)3N [inside] + Menaquinone 8 [outside]
  Trimethylamine N-oxide reductase (menaquinol 8), rxn10127; BiGG TMAOR1e, TMAOR1pp; obsolete duplicate of rxn09314
H+ [inside] + (CH3)3NO [inside] + 2-Demethylmenaquinol 8 [outside] => H2O [inside] + (CH3)3N [inside] + 2-Demethylmenaquinone 8 [outside]
  Trimethylamine N-oxide reductase (demethylmenaquinol 8), rxn10128; BiGG TMAOR2e, TMAOR2pp; obsolete duplicate of rxn09316
DMSO [inside] + Menaquinol 8 [outside] => H2O [inside] + Methyl sulfide [inside] + Menaquinone 8 [outside]
  Dimethyl sulfoxide reductase (Menaquinol 8), rxn10129; BiGG DMSOR1e, DMSOR1pp; obsolete duplicate of rxn08355
DMSO [inside] + 2-Demethylmenaquinol 8 [outside] => H2O [inside] + Methyl sulfide [inside] + 2-Demethylmenaquinone 8 [outside]
  Dimethyl sulfoxide reductase (Demethylmenaquinol 8), rxn10130; BiGG DMSOR2e, DMSOR2pp; obsolete duplicate of rxn08357
L-Arginine [outside] + Ornithine [inside] <=> L-Arginine [inside] + Ornithine [outside]
  arginine/ornithine antiporter, rxn10131; BiGG ARGORNt3, ARGORNt7, ARGORNt7pp; Rhea 34991, 34992, 34993, 34994; also called arginine/ornitine antiporter; obsolete duplicate of rxn08153, rxn30456
H+ [outside] + Cyanate [outside] <=> H+ [inside] + Cyanate [inside]
  Cyanate transport via proton symport, rxn10132; BiGG CYNTt2, CYNTt2pp; Rhea 29231, 29232, 29233, 29234; obsolete duplicate of rxn08278
H+ [outside] + Phenylpropanoate [outside] <=> H+ [inside] + Phenylpropanoate [inside]
  3-phenylpropionate transport via proton symport, reversible, rxn10133; BiGG PPPNt2, PPPNt2r, PPPNt2rpp; obsolete duplicate of rxn09182
H+ [outside] + Dihydro-3-coumaric acid [outside] <=> H+ [inside] + Dihydro-3-coumaric acid [inside]
  3-(3-hydroxyphenyl)propionate transport via proton symport, reversible, rxn10134; MetaCyc TRANS-RXN-61; BiGG HPPPNt2r, HPPPNt2rpp; Rhea 28907, 28908, 28909, 28910; also called 3-(3-hydroxyphenyl)propanoate:proton symport; TRANS-RXN-61.cp; obsolete duplicate of rxn08725
H+ [outside] + 3-Coumaric acid [outside] <=> H+ [inside] + 3-Coumaric acid [inside]
  3-hydroxycinnamic acid transport via proton symport, reversible, rxn10135; MetaCyc TRANS-RXN0-457; BiGG HCINNMt2r, HCINNMt2rpp; also called 3-hydroxycinnamate:proton symport; Transport of 3-hydroxy-trans-cinnamate; obsolete duplicate of rxn08701
L-Glutamate [outside] + GABA [inside] <=> L-Glutamate [inside] + GABA [outside]
  4-aminobutyrate/glutamate antiport, rxn10136; MetaCyc TRANS-RXN-261; BiGG GLUABUTt7, GLUABUTt7pp; Rhea 28919, 28920, 28921, 28922; also called Glutamate:gamma-aminobutyrate antiporter, irreversible; Glutamate:gamma-aminobutyrate antiporterirreversible; L-glutamate:4-aminobutanoate antiport; TRANS-RXN-261.cp; obsolete duplicate of rxn08628, rxn34376, rxn34500
Succinate [inside] + Tartrate [outside] <=> Succinate [outside] + Tartrate [inside]
  Tartrate/succinate antiporter, rxn10137; MetaCyc TRANS-RXN-127; BiGG TARTRt7, TARTRt7pp; Rhea 29259, 29260, 29261, 29262; also called L-tartrate:succinate antiport; TRANS-RXN-127.cp; obsolete duplicate of rxn09283
H2O [inside] + ATP [inside] + Succinate [outside] => ADP [inside] + Phosphate [inside] + Succinate [inside] + H+ [inside]
  Succinate transport via ABC system, rxn10138; dG'0 -6.3 +/- 0.1 kcal/mol (eQuilibrator); BiGG SUCCabc
1,2-Propanediol [outside] <=> 1,2-Propanediol [inside]
  S-Propane-1,2-diol facilitated transport, rxn10140; dG'0 0.0 +/- 0.9 kcal/mol (Group contribution); BiGG 12PPDStex, 12PPDStpp, 12PPDt; also called (S)-Propane-1,2-diol facilitated transport; (S)-Propane-1,2-diol transport via diffusion; obsolete duplicate of rxn07921, rxn07922
Guanine [outside] <=> Guanine [inside]
  Guanine transport, rxn10142; MetaCyc TRANS-RXN0-578; BiGG GUAt, GUAtex, GUAti, GUAtm, GUAtpp; also called EX_gua_e; Guanine transport via diffusion; Guaninetransport; guanine transport via diffusion; obsolete duplicate of rxn08682, rxn08683, rxn09746, rxn33172, rxn33177
HYXN [outside] <=> HYXN [inside]
  Hypoxanthine transport, rxn10143; MetaCyc TRANS-RXN0-562, TRANS-RXN0-579; BiGG HYXNt, HYXNtex, HYXNtpp; also called EX_hxan_e; Hypoxanthine transport via diffusion; Hypoxanthinetransport; export of hypoxanthine; obsolete duplicate of rxn08737, rxn08738
H+ [outside] + Ethanol [outside] <=> H+ [inside] + Ethanol [inside]
  ethanol reversible transport via proton symport, rxn10146; BiGG ETOHt2r, ETOHt2rpp, ETOHt4; also called ethanolreversibletransportviaprotonsymport; obsolete duplicate of rxn08427
L-Lysine [outside] + H+ [outside] + Cadaverine [inside] <=> L-Lysine [inside] + H+ [inside] + Cadaverine [outside]
  Lysine/Cadaverine antiporter, rxn10148; BiGG CADVt, CADVtpp; obsolete duplicate of rxn08187
Carnitine [outside] + gamma-butyrobetaine [inside] <=> Carnitine [inside] + gamma-butyrobetaine [outside]
  Carnitine/butyrobetaine antiporter, rxn10149; MetaCyc TRANS-RXN-100; BiGG CRNt7, CRNt7pp; Rhea 29427, 29428, 29429, 29430; also called L-carnitine:gamma-butyrobetaine antiport; TRANS-RXN-100.cp; obsolete duplicate of rxn08263
Succinate [inside] + Citrate [outside] <=> Succinate [outside] + Citrate [inside]
  Citrate transport via succinate antiport, rxn10150; MetaCyc TRANS-RXN0-201; BiGG CITt7, CITt7pp; Rhea 28835, 28836, 28837, 28838; also called TRANS-RXN0-201.cp; citrate:succinate antiport; obsolete duplicate of rxn08216
L-Aspartate [outside] + 2 H+ [outside] <=> L-Aspartate [inside] + 2 H+ [inside]
  Aspartate transport via proton symport (2 H), rxn10151; dG'0 0.0 +/- 1.0 kcal/mol (Group contribution); MetaCyc TRANS-RXN-122A; BiGG ASPt2_2, ASPt2_2pp; Rhea 29287, 29288, 29289, 29290; also called TRANS-RXN-122A.cp; aspartate:proton symport; obsolete duplicate of rxn08169
2 H+ [outside] + Fumarate [outside] <=> 2 H+ [inside] + Fumarate [inside]
  Fumarate transport via proton symport (2 H), rxn10152; MetaCyc TRANS-RXN0-553; BiGG FUMt2_2, FUMt2_2pp; Rhea 29331, 29332, 29333, 29334; also called TRANS-RXN-121B.cp; fumarate:proton symport; obsolete duplicate of rxn08542
2 H+ [outside] + L-Malate [outside] <=> 2 H+ [inside] + L-Malate [inside]
  Malate transport via proton symport (2 H), rxn10153; dG'0 0.0 +/- 0.9 kcal/mol (Group contribution); MetaCyc TRANS-RXN-121A; BiGG MALt2_2, MALt2_2pp; Rhea 29339, 29340, 29341, 29342; also called TRANS-RXN-121A.cp; obsolete duplicate of rxn08865
Succinate [outside] + 2 H+ [outside] <=> Succinate [inside] + 2 H+ [inside]
  succinate transport via proton symport (2 H), rxn10154; dG'0 0.0 +/- 0.8 kcal/mol (Group contribution); MetaCyc TRANS-RXN-121; BiGG SUCCt2_2, SUCCt2_2pp; Rhea 29303, 29304, 29305, 29306; also called TRANS-RXN-121.cp; succinate:proton symport; obsolete duplicate of rxn09269
L-Aspartate [outside] + 3 H+ [outside] <=> L-Aspartate [inside] + 3 H+ [inside]
  L-asparate transport via proton symport (3 H), rxn10155; dG'0 0.0 +/- 1.0 kcal/mol (Group contribution); BiGG ASPt2_3, ASPt2_3pp
3 H+ [outside] + L-Malate [outside] <=> 3 H+ [inside] + L-Malate [inside]
  Malate transport via proton symport (3 H), rxn10156; dG'0 0.0 +/- 0.9 kcal/mol (Group contribution); BiGG MALt2_3, MALt2_3pp; obsolete duplicate of rxn08866
Succinate [outside] + 3 H+ [outside] <=> Succinate [inside] + 3 H+ [inside]
  Succintate transport via proton symport (3 H), rxn10157; dG'0 0.0 +/- 0.8 kcal/mol (Group contribution); MetaCyc TRANS-RXN-300; BiGG SUCCt2_3, SUCCt2_3pp
3 H+ [outside] + Fumarate [outside] <=> 3 H+ [inside] + Fumarate [inside]
  Fumarate transport via proton symport (3 H), rxn10158; MetaCyc TRANS-RXN-299; BiGG FUMt2_3, FUMt2_3pp, FUMt4; obsolete duplicate of rxn08543
Succinate [inside] + Fumarate [outside] <=> Succinate [outside] + Fumarate [inside]
  succinate:fumarate antiporter, rxn10159; MetaCyc TRANS-RXN-106; BiGG SFC1, SUCFUMt, SUCFUMtdc, SUCFUMtm, SUCFUMtpp; Rhea 29323, 29324, 29325, 29326; also called Succinate/fumarate transporter; TRANS-RXN-106.cp; fumarate:succinate antiport; succinate-fumarate antiport; obsolete duplicate of rxn09273, rxn09712, rxn34272
H+ [outside] + D-Galactonate [outside] <=> H+ [inside] + D-Galactonate [inside]
  D-galactonate transport via proton symport, reversible, rxn10160; MetaCyc TRANS-RXN-16; BiGG GALCTNt2pp, GALCTNt2r, GALCTNt6; Rhea 29835, 29836, 29837, 29838; also called D-galactonate transport via proton symport; TRANS-RXN-16.cp; galactonate:proton symport; obsolete duplicate of rxn08578
H+ [outside] + ocdca [outside] <=> H+ [inside] + ocdca [inside]
  Octadecanoate transport via proton symport, rxn10161; BiGG OCDCAt2
H+ [outside] + Palmitate [outside] <=> H+ [inside] + Palmitate [inside]
  Hexadecanoate transport via proton symport, rxn10162; BiGG HDCAt2
H+ [outside] + Myristic acid [outside] <=> H+ [inside] + Myristic acid [inside]
  Tetradecanoate transport via proton symport, rxn10163; BiGG TTDCAt2
D-Glyceraldehyde [outside] <=> D-Glyceraldehyde [inside]
  RXN0-1683.ce.maizeexp.GLYCERALD_GLYCERALD, rxn10164; dG'0 0.0 +/- 1.0 kcal/mol (Group contribution); BiGG GLYALDt, GLYALDtex, GLYALDtpp; also called Glyceraldehyde facilitated diffusion; Glyceraldehyde transport via diffusion; obsolete duplicate of rxn08635, rxn08636, rxn38744
Phosphate [inside] + Glycerol-3-phosphate [outside] <=> Phosphate [outside] + Glycerol-3-phosphate [inside]
  Glycerol-3-phosphate : phosphate antiporter, rxn10165; MetaCyc TRANS-RXN-22; BiGG GLYC3Pt6, GLYC3Pt6pp; Rhea 29015, 29016, 29017, 29018; also called TRANS-RXN-22.cp; glycerol-3-phosphate:phosphate antiport; obsolete duplicate of rxn08642
H+ [outside] + LACT [outside] <=> H+ [inside] + LACT [inside]
  TRANS-RXNAVI-26524.ce.brachyexp.LACTOSE_LACTOSE, rxn10169; MetaCyc TRANS-RXN-24; BiGG LCTSt, LCTStpp; Rhea 28867, 28868, 28869, 28870; also called Lactose transport via proton symport; TRANS-RXN-24.cp; lactose permease; lactose:proton symport; obsolete duplicate of rxn08781
H+ [outside] + D-Lactate [outside] <=> H+ [inside] + D-Lactate [inside]
  D-lactate transport via proton symport, rxn10171; dG'0 0.0 +/- 0.7 kcal/mol (Group contribution); MetaCyc TRANS-RXN0-515; BiGG D-LACt2, D-LACt2pp, D-LACtm; also called D-lactate transport; lactate:proton symport; obsolete duplicate of rxn08350, rxn09772
H2O [inside] + ATP [inside] + Maltopentaose [outside] => ADP [inside] + Phosphate [inside] + H+ [inside] + Maltopentaose [inside]
  maltopentaose transport via ABC system, rxn10172; dG'0 -6.3 +/- 0.1 kcal/mol (eQuilibrator); BiGG MALTPTabc, MALTPTabcpp; obsolete duplicate of rxn08871
H2O [inside] + ATP [inside] + Maltohexaose [outside] => ADP [inside] + Phosphate [inside] + H+ [inside] + Maltohexaose [inside]
  maltohexaose transport via ABC system, rxn10174; dG'0 -6.3 +/- 0.1 kcal/mol (eQuilibrator); BiGG MALTHXabc, MALTHXabcpp; obsolete duplicate of rxn08869
Phosphoenolpyruvate [inside] + D-Fructose [outside] => Pyruvate [inside] + D-fructose-6-phosphate [inside]
  Fructose transport via PEP:Pyr PTS (f6p generating), rxn10175; dG'0 -9.9 +/- 0.2 kcal/mol (eQuilibrator); BiGG FRUpts2, FRUpts2pp; obsolete duplicate of rxn08535
H+ [outside] + indol [outside] <=> H+ [inside] + indol [inside]
  Indole transport via proton symport, reversible, rxn10176; MetaCyc TRANS-RXN-142; BiGG INDOLEt2, INDOLEt2pp, INDOLEt2r, INDOLEt2rpp; Rhea 29227, 29228, 29229, 29230; also called Indole transport via proton symport, irreversible; TRANS-RXN-142.cp; indole:proton symport; obsolete duplicate of rxn08750
Nitrite [inside] + Nitrate [outside] <=> Nitrite [outside] + Nitrate [inside]
  nitrate transport in via nitrite antiport, rxn10177; MetaCyc TRANS-RXN0-239; BiGG NO3t7, NO3t7pp; Rhea 28743, 28744, 28745, 28746; also called TRANS-RXN0-239.cp; nitrate:nitrite antiport; obsolete duplicate of rxn09004
2 H+ [outside] + Na+ [inside] <=> 2 H+ [inside] + Na+ [outside]
  TRANS-RXN-129.ce, rxn10178; MetaCyc TRANS-RXN-129; BiGG NAt3_2, NAt3_2pp; Rhea 29251, 29252, 29253, 29254; also called Sodium/proton antiport; electrogenic sodium:proton antiport; sodium proton antiporter (H:NA is 2); obsolete duplicate of rxn08983
3 H+ [outside] + 2 Na+ [inside] <=> 3 H+ [inside] + 2 Na+ [outside]
  sodium proton antiporter (H:NA is 1.5), rxn10179; MetaCyc TRANS-RXN-130; BiGG NAt3_1.5, NAt3_1p5pp; Rhea 29247, 29248, 29249, 29250; also called Na+:proton antiport; TRANS-RXN-130.cp; obsolete duplicate of rxn08982
PAN [outside] + Na+ [outside] <=> PAN [inside] + Na+ [inside]
  Pantothenate sodium symporter, rxn10180; MetaCyc TRANS-RXN-117; BiGG PNTOt4, PNTOt4pp; Rhea 29927, 29928, 29929, 29930; also called TRANS-RXN-117.cp; pantothenate:Na+ symport; obsolete duplicate of rxn09165
Nicotinamide ribonucleotide [outside] <=> Nicotinamide ribonucleotide [inside]
  NMN permease, rxn10181; BiGG NMNP, NMNPtpp, NMNtex; Rhea 28482, 28483, 28484, 28485; also called EX_nmn_e; NMN transport via diffusion; transport of nicotinamide nucleotide (passive); obsolete duplicate of rxn08995, rxn08997
Ornithine [inside] + Putrescine [outside] <=> Ornithine [outside] + Putrescine [inside]
  putrescine/ornithine antiporter, rxn10182; MetaCyc TRANS-RXN0-211; BiGG PTRCORNt7, PTRCORNt7pp; Rhea 28827, 28828, 28829, 28830; also called TRANS-RXN0-211.cp; putrescine/ or nithine antip or ter; putrescine:ornithine antiport; obsolete duplicate of rxn09214, rxn29115, rxn30553
Phosphoenolpyruvate [inside] + N-Acetyl-D-mannosamine [outside] <=> Pyruvate [inside] + N-Acetylmannosamine 6-phosphate [inside]
  N-acetyl-D-mannosamine transport via PTS, rxn10183; BiGG ACMANApts, ACMANAptspp; obsolete duplicate of rxn08046
Phosphoenolpyruvate [inside] + Sorbitol [outside] => Pyruvate [inside] + D-glucitol 6-phosphate [inside]
  D-sorbitol transport via PEP:Pyr PTS, rxn10184; dG'0 -9.3 +/- 1.5 kcal/mol (dGPredictor); BiGG SBTpts, SBTptspp; also called TRANS-RXN-169.cp; obsolete duplicate of rxn09242, rxn29070
L-Serine [outside] + Na+ [outside] <=> L-Serine [inside] + Na+ [inside]
  L-serine via sodium symport, rxn10185; MetaCyc RXN0-4083; BiGG SERt4, SERt4pp; Rhea 29575, 29576, 29577, 29578; also called L-serine:Na+ symport; Neutral amino acid transporter (ser-L); RXN0-4083.cp; obsolete duplicate of rxn09247, rxn34404, rxn34530
L-Threonine [outside] + Na+ [outside] <=> L-Threonine [inside] + Na+ [inside]
  L-threonine  via sodium symport, rxn10186; MetaCyc RXN-22449; BiGG THRt4, THRt4pp; Rhea 69999, 70000, 70001, 70002; also called L-threonine via sodium symport; L-threonine:Na+ symport; Neutral amino acid transporter (thr-L); obsolete duplicate of rxn09306, rxn34409, rxn34535
2 Phosphate [inside] + D-mannose-6-phosphate [outside] <=> 2 Phosphate [outside] + D-mannose-6-phosphate [inside]
  Mannose-6-phosphate transport via phosphate antiport, rxn10187; BiGG MAN6Pt6_2; obsolete duplicate of rxn08879
2 Phosphate [inside] + L-Fucose 1-phosphate [outside] <=> 2 Phosphate [outside] + L-Fucose 1-phosphate [inside]
  Fucose 1-phosphate transport via phosphate antiport, rxn10188; BiGG FUCPt6_2
H2O [inside] + ATP [inside] + Hg2+ [inside] => ADP [inside] + Phosphate [inside] + H+ [inside] + Hg2+ [outside]
  Mercury (Hg+2) ABC transporter, rxn10343; dG'0 -6.3 +/- 0.1 kcal/mol (eQuilibrator); BiGG HG2abcpp; obsolete duplicate of rxn08715
H2O [inside] + ATP [inside] + Pb [inside] => ADP [inside] + Phosphate [inside] + H+ [inside] + Pb [outside]
  Lead (Pb+2) ABC transporter, rxn10344; dG'0 -6.3 +/- 0.1 kcal/mol (eQuilibrator); MetaCyc TRANS-RXN-452; Rhea 52580, 52581, 52582, 52583
Cystathionine [inside] <=> Cystathionine [outside]
  cystathione peroxisomal transport, rxn10398; BiGG CYSTtp; also called cystathione transport
H+ [outside] + ABEE [outside] <=> H+ [inside] + ABEE [inside]
  4-Aminobenzoate mitochondrial transport via symport, rxn10421; BiGG 4ABZt2r; also called 4-Aminobenzoate transport via symport
H+ [outside] + ACTN [outside] <=> H+ [inside] + ACTN [inside]
  (R)-acetoin transport via proton symport, rxn10426; dG'0 0.0 +/- 1.0 kcal/mol (Group contribution); BiGG ACTNt2r
H+ [outside] + ALCTT [outside] <=> H+ [inside] + ALCTT [inside]
  acetolactate reversible transport via proton symport, rxn10438; dG'0 0.0 +/- 1.3 kcal/mol (Group contribution); BiGG ALACt2r
Ca2+ [inside] + Na+ [outside] <=> Ca2+ [outside] + Na+ [inside]
  calcium / sodium antiporter, rxn10448; BiGG CAt6, CAt6pp, NAt9; Rhea 29255, 29256, 29257, 29258; also called calcium / sodium antiporter (1:1); obsolete duplicate of rxn08188
H2O [inside] + ATP [inside] + Cob(I)alamin-HBI [outside] => ADP [inside] + Phosphate [inside] + H+ [inside] + Cob(I)alamin-HBI [inside]
  Cob(1)alamin-HBI transport via ABC system, rxn10450; dG'0 -6.3 +/- 0.1 kcal/mol (eQuilibrator); BiGG CBL1HBIabc
H2O [inside] + ATP [inside] + Cd2+ [outside] => ADP [inside] + Phosphate [inside] + H+ [inside] + Cd2+ [inside]
  cadmium transport in via ABC system, rxn10453; dG'0 -6.3 +/- 0.1 kcal/mol (eQuilibrator); BiGG CD2abc2
MTTL [outside] <=> MTTL [inside]
  Methanethiol Transport, rxn10470; BiGG CH4St
Methane [outside] <=> Methane [inside]
  Methane Transport, rxn10471; MetaCyc TRANS-RXN0-526; BiGG CH4t, U113, U217; also called Transport of methane
Cl- [outside] <=> Cl- [inside]
  TRANS-RXN-139.ce, rxn10473; BiGG CLtex, Clt; Rhea 29823, 29824, 29825, 29826; also called TRANS-RXN-139.cp; chloride (Cl-1) transport via diffusion; chlorideion transport out via diffusion; obsolete duplicate of rxn08234, rxn29055, rxn38728
Co2+ [inside] <=> Co2+ [outside]
  TRANS-RXNBWI-115534.ce.maizeexp.CO+2_CO+2, rxn10474; MetaCyc TRANS-RXN-141A, TRANS-RXN0-585; BiGG COBALT2tex, COBALT2tpp, COBALTt5, COBALTt5i; Rhea 28578, 28579, 28580, 28581; also called Co2+ export; TRANS-RXN-141A.cp; cobalt (Co+2) transport via diffusion; cobalt transport in via permease (no H+); obsolete duplicate of rxn08241, rxn08242
CO [inside] <=> CO [outside]
  CO transporter via diffusion, rxn10480; MetaCyc TRANS-RXN0-556; BiGG COt; also called diffusion of carbon monoxide
H2O [inside] + ATP [inside] + Cu2+ [outside] => ADP [inside] + Phosphate [inside] + Cu2+ [inside] + H+ [inside]
  Copper transport via ABC system, rxn10481; dG'0 -6.3 +/- 0.1 kcal/mol (eQuilibrator); BiGG Cuabc
H+ [outside] + (CH3)2NH [outside] <=> H+ [inside] + (CH3)2NH [inside]
  Dimethylamine symport, rxn10497; BiGG DMAt
Methyl sulfide [outside] <=> Methyl sulfide [inside]
  Dimethyl sulfide Transport, rxn10500; BiGG DMSt, DMStex; also called Dimethyl sulfide transport via diffusion; obsolete duplicate of rxn08359
3 H+ [inside] + 2 ferredoxin (reduced) 2[4Fe-4S] [inside] <=> H+ [outside] + H2 [inside] + 2 ferredoxin (oxidized) 2[4Fe-4S] [inside]
  Ech Hydrogenase, rxn10507; BiGG ECHH
1.8 H+ [inside] + coenzyme ferredoxin 420-2 (reduced) [inside] + methanophenazine (oxidized) [inside] <=> 1.8 H+ [outside] + coenzyme ferredoxin 420-2 (oxidized) [inside] + methanophenazine (reduced) [inside]
  F420 Deydrogenase, rxn10513; BiGG F4D
1.8 H+ [inside] + H2 [outside] + methanophenazine (oxidized) [inside] <=> 1.8 H+ [outside] + methanophenazine (reduced) [inside]
  F420-noneducing Hydrogenase, rxn10517; BiGG F4NH
Glycine [outside] + Na+ [outside] <=> Glycine [inside] + Na+ [inside]
  glycine reversible transport via sodium symport, rxn10537; BiGG GLYt4, GLYt4pp, GLYt4r, GLYt7; Rhea 68228, 68229, 68230, 68231; also called Neutral amino acid transporter (gly); glycine transport in via sodium symport; obsolete duplicate of rxn08661, rxn34381, rxn34502
H2S [outside] <=> H2S [inside]
  h2s transport (diffusion), rxn10541; dG'0 0.0 +/- 0.0 kcal/mol (Group contribution); MetaCyc TRANS-RXN-310; BiGG H2St, H2St1, H2St1pp, H2Stex; also called JM_Cre_673; h2s transport; h2s transport via diffusion; hydrogen sulfide diffusion; obsolete duplicate of rxn08689, rxn08690, rxn29732, rxn32852, rxn34076, rxn38729
H2 [inside] <=> H2 [outside]
  hydrogen transport, rxn10542; dG'0 0.0 +/- 0.0 kcal/mol (Group contribution); BiGG H2td, H2tex, H2tpp; also called EX_h2_e; hydrogen transport diffusion; hydrogen transport via diffusion; obsolete duplicate of rxn08691, rxn08692, rxn34227, rxn34505
heterodisulfide [inside] + methanophenazine (reduced) [inside] <=> 2.22045e-16 H+ [inside] + 2.22045e-16 H+ [outside] + CoM [inside] + HTP [inside] + methanophenazine (oxidized) [inside]
  Heterodisulphide reductase, rxn10557; BiGG HDR
H2O [inside] + ATP [inside] + K+ [outside] => ADP [inside] + Phosphate [inside] + H+ [outside] + K+ [inside]
  H+/K+ gastric/non-gastric P-ATPase and ABC ATPase, rxn10558; dG'0 -6.3 +/- 0.1 kcal/mol (eQuilibrator); BiGG HKt
H+ [outside] + 4-Hydroxyphenylacetate [outside] <=> H+ [inside] + 4-Hydroxyphenylacetate [inside]
  ydroxyphenylacetate transport in via proton symporter, rxn10559; BiGG 4HPACt2r, 4HPHACtex, 4HPHACtpp, HPACt2r; also called 4-Hydroxyphenylacetate transport
H+ [inside] + Indoleacetate [inside] <=> H+ [outside] + Indoleacetate [outside]
  TRANS-RXNBWI-115459.ce, rxn10560; BiGG IND3ACt2r; also called indole-3-acetate transport via proton symport
Methanol [outside] <=> Methanol [inside]
  Methanol diffusion, rxn10570; MetaCyc TRANS-RXN0-459; BiGG MEOHt2; Rhea 34871, 34872, 34873, 34874; also called TRANS-RXN0-459.cp
H+ [outside] + monomethylamine [outside] <=> H+ [inside] + monomethylamine [inside]
  Monomethylamine symport, rxn10573
1.7 Na+ [inside] + CoM [inside] + N5-methyl-tetrahydrosarcinapterin [inside] <=> 1.7 Na+ [outside] + Methyl CoM [inside] + tetrahydrosarcinapterin [inside]
  Methyl-H4SPT: coenzyme M methyltransferase, rxn10576; BiGG MTSPCMMT
N2 [outside] <=> N2 [inside]
  Nitrogen exchange, diffusion, rxn10577; BiGG N2t, N2tr
H2O [inside] + ATP [inside] + K+ [outside] + Na+ [inside] <=> ADP [inside] + Phosphate [inside] + H+ [inside] + K+ [inside] + Na+ [outside]
  Na+/K+-exchanging ATPase, rxn10578; dG'0 -6.3 +/- 0.1 kcal/mol (eQuilibrator); BiGG NaKt; Rhea 18353, 18354, 18355, 18356
Ni2+ [inside] <=> Ni2+ [outside]
  nickel transport in/out via permease (no H+), rxn10581; MetaCyc TRANS-RXN-141B, TRANS-RXN0-584; BiGG NI2tex, NI2tpp, NIt5; Rhea 29831, 29832, 29833, 29834; also called EX_ni2_e; Ni2+ export; TRANS-RXN-141B.cp; nickel (+2) transport in via permease (no H+); obsolete duplicate of rxn08991, rxn08992, rxn29057
H+ [outside] + PACT [outside] <=> H+ [inside] + PACT [inside]
  phenylacetate transport in via proton symporter, rxn10587; BiGG PACt2r
H+ [outside] + Sulfite [outside] <=> H+ [inside] + Sulfite [inside]
  sulfate transport exchange via proton symport, rxn10604; BiGG SO3t, SO3t6
S [outside] <=> S [inside]
  sulfur diffusion, rxn10605; BiGG St
H+ [outside] + (CH3)3N [outside] <=> H+ [inside] + (CH3)3N [inside]
  Trimethylamine symport, rxn10614; MetaCyc RXN-22518; BiGG TMAt2
unknown degradation product of cbl1 for adocbl-HBI synthesis [outside] <=> unknown degradation product of cbl1 for adocbl-HBI synthesis [inside]
  unknown cobalamin degradation product diffusion, rxn10616; BiGG UNK_CBL1DEGt
unknown riboflavin degradation product [outside] <=> unknown riboflavin degradation product [inside]
  unknown riboflavin degradation product diffusion, rxn10617; BiGG UNK_RBFDEGt
Fe+3 [inside] + carboxymycobactin T (R=8 carbon, final carbon is carboxyl group) [outside] <=> iron(III) chelated carboxymycobactin T (R=8 carbon, final carbon is carboxyl group) [outside]
  carboxymycobactin-Fe3-loading, rxn10797; BiGG CMCBTFL; also called carboxymycobactin Fe3 loading; not balanced as written (MI:Fe:-1/H:-2|CI:-3)
0.5 O2 [inside] + 2 H+ [inside] + Menaquinol 8 [inside] => H2O [inside] + 2 H+ [outside] + Menaquinone 8 [inside]
  cytochrome oxidase bd (menaquinol-8: 2 protons), rxn10806; BiGG CYTBD2, CYTBD2pp; obsolete duplicate of rxn08287
2 Cytochrome c3+ + QH2 <=> 2 Cytochrome c2+ + Q
  cytochrome-c reductase (ubiquinol: 2 protons), rxn10811; BiGG CYO1a
H+ [outside] + L-Lactate [inside] <=> H+ [inside] + L-Lactate [outside]
  L-lactate transport out via proton antiport, rxn10818; dG'0 0.0 +/- 0.7 kcal/mol (Group contribution); BiGG L-LACt3, L_LACt3
phenol palmitic acid [outside] <=> phenol palmitic acid [inside]
  phenol palmitic acid via diffusion (extracellular), rxn10819; BiGG PHDCAt; also called phenol palmitic acid via diffusion
K+ [inside] + Na+ [outside] <=> K+ [outside] + Na+ [inside]
  TRANS-RXN-188.ce, rxn10820; MetaCyc TRANS-RXN-188; BiGG NAKtr; also called potassium sodium antiporter
H2O [inside] + ATP [inside] + D-Arabinose [outside] => ADP [inside] + Phosphate [inside] + H+ [inside] + D-Arabinose [inside]
  L-arabinose transport via ABC system, rxn10822; dG'0 -6.3 +/- 0.1 kcal/mol (eQuilibrator); BiGG ARB-Dabc, ARB_Dabc
Nitrite [inside] <=> Nitrite [outside]
  TRANS-RXN4LZ-6867.ce, rxn10823; MetaCyc TRANS-RXN-137; BiGG NARK, NO2tex; Rhea 28983, 28984, 28985, 28986; also called EX_no2_e; TRANS-RXN-137.cp; TRANS-RXN4LZ-42.cd; TRANS-RXNBWI-115401; obsolete duplicate of rxn08999, rxn29054, rxn29236, rxn33542, rxn33543
Ornithine [outside] <=> Ornithine [inside]
  ornithine transport via diffusion (extracellular to periplasm), rxn10824; MetaCyc TRANS-RXN-230; BiGG ORNt, ORNtex; also called EX_orn_e; TRANS-RXN-229.cd; TRANS-RXN-230.cm; ornithine transport via diffusion; obsolete duplicate of rxn09048, rxn29084, rxn29085
phenol phthiocerol dimycocerosate (Mtb) [inside] <=> phenol phthiocerol dimycocerosate (Mtb) [outside]
  ppdima translocase, rxn10825; BiGG PPDIMAT
H2CO3 [outside] <=> H2CO3 [inside]
  TRANS-RXNBWI-115401.ce.maizeexp.HCO3_HCO3, rxn10826; dG'0 0.0 +/- 0.0 kcal/mol (Group contribution); BiGG HCO3tn; Rhea 28695, 28696, 28697, 28698; also called EX_h2co3_e; H2CO3 transport; H2CO3TP; H2CO3transport
H+ [outside] + Shikimate [outside] <=> H+ [inside] + Shikimate [inside]
  shikimate transport in via proton symport, rxn10827; MetaCyc TRANS-RXN-27; BiGG SKMt2, SKMt2pp; Rhea 28971, 28972, 28973, 28974; also called TRANS-RXN-27.cp; shikimate:proton symport; transport of shikimate (secondary symport); obsolete duplicate of rxn09256
NO [outside] <=> NO [inside]
  NO transport (diffusion), rxn10828; BiGG NOt, NOtd, NOtex, NOtpp; also called EX_no_e; NOtransport-diffusion; nitric oxide transport via diffusion; obsolete duplicate of rxn09008, rxn09009
GSH [outside] <=> GSH [inside]
  TRANS-RXNBWI-115404.ce, rxn10829; BiGG GTHRDt2, GTHRDtex; also called glutathione transport; glutathione transport via diffusion; obsolete duplicate of rxn08677, rxn31957, rxn31963
bimane [inside] <=> bimane [outside]
  bimane transport (diffusion), rxn10830; BiGG BMNt
Indoleacetaldehyde [inside] <=> Indoleacetaldehyde [outside]
  Indoleacetaldehyde transport (extracellular), rxn10831; BiGG ID3ACALDt, ID3ACALDtm; also called Indoleacetaldehyde transport; indole-3-acetaldehyde transport via diffusion; obsolete duplicate of rxn09742
CoA [outside] <=> CoA [inside]
  CoA transporter, rxn10832; BiGG COAt, COAtim, COAtn; also called CoA transporter , irreversible; Coenzyme A transport; coenzyme A transport
L-Lysine [outside] <=> L-Lysine [inside]
  TRANS-RXNBWI-115362.ce.maizeexp.LYS_LYS, rxn10834; MetaCyc TRANS-RXN0-569; BiGG LYSt5r, LYStex; also called EX_lys_L_e; L-lysine transport via diffusion; transport of l-lysine (secondary antiport); obsolete duplicate of rxn08856, rxn33297
acetyl-cystine-bimane [inside] <=> acetyl-cystine-bimane [outside]
  acysbmn transport (mtb), rxn10835; BiGG ACYSBMNt
Propionate [outside] <=> Propionate [inside]
  Propionate transport, diffusion, rxn10836; dG'0 0.0 +/- 0.5 kcal/mol (Group contribution); MetaCyc TRANS-RXN0-505; BiGG PPAtex, PPAtr; also called TRANS-RXN0-505.cp; propanoate transport; propionate transport via diffusion; transport of propionate (passive); obsolete duplicate of rxn09172, rxn29233, rxn33397, rxn34524
phthiocerol dimycocerosate A (Mtb) [inside] <=> phthiocerol dimycocerosate A (Mtb) [outside]
  pdima translocase, rxn10837; BiGG PDIMAT
Phosphate [inside] <=> Phosphate [outside]
  Transport of triose phosphate, rxn10838; MetaCyc TRANS-RXN-209, TRANS-RXN0-470; BiGG PIt, PItex, YER053C; Rhea 32823, 32824, 32825, 32826; also called EX_pi_e; Inorganic phosphate exchange, diffusion; JM_Cre_594; R_TCP10; obsolete duplicate of rxn09121, rxn13178, rxn29213, rxn31170, rxn33113, rxn33118, rxn33124, rxn33125, rxn34544
L-Arginine [outside] <=> L-Arginine [inside]
  RXN66-448.ce, rxn10840; MetaCyc RXN66-448; BiGG ARGt5r, ARGtex; Rhea 32143, 32144, 32145, 32146; also called EX_arg_L_e; L-arginine transport via diffusion; transport of l-arginine (secondary antiport); obsolete duplicate of rxn08155, rxn33718
Aminoethanol [outside] <=> Aminoethanol [inside]
  ethanolamine transport via diffusion (extracellular), rxn10841; dG'0 0.0 +/- 0.8 kcal/mol (Group contribution); MetaCyc TRANS-RXN0-476; BiGG ETHAt, ETHAtex; Rhea 32747, 32748, 32749, 32750; also called TRANS-RXN0-476.cp; ethanolamine transport via diffusion; obsolete duplicate of rxn08424, rxn29216
H2O [inside] + ATP [inside] + Citrate [outside] => ADP [inside] + Phosphate [inside] + H+ [inside] + Citrate [inside]
  citrate transport via ABC system, rxn10842; dG'0 -6.3 +/- 0.1 kcal/mol (eQuilibrator); BiGG CITabc
H+ [outside] + Citrate-Mg [outside] <=> H+ [inside] + Citrate-Mg [inside]
  citrate-Mg transport in via proton symport, rxn10855; BiGG CIT-Mgt
Cytidine [outside] + Na+ [outside] <=> Cytidine [inside] + Na+ [inside]
  cytidine transport in via sodium symport, rxn10857; BiGG CYTDt4; Rhea 69895, 69896, 69897, 69898
Formate [inside] + H+ [outside] <=> Formate [outside] + H+ [inside]
  formate transport out via proton antiport, rxn10860; BiGG FORt3
Phosphoenolpyruvate [inside] + LACT [outside] => Pyruvate [inside] + Lactose-6-phosphate [inside]
  Lactose transport via PEP:Pyr PTS, rxn10865; dG'0 -9.4 +/- 1.5 kcal/mol (dGPredictor); BiGG LACpts
Nicotinamide [outside] <=> Nicotinamide [inside]
  Nicotinamide transport, rxn10867; BiGG NCAMUP, NCAMt; also called Nicotinamide acid uptake
NH3 [outside] + K+ [inside] <=> NH3 [inside] + K+ [outside]
  ammonium transport out via K+ antiport, rxn10868; BiGG NH4t4
Thymidine [outside] + Na+ [outside] <=> Thymidine [inside] + Na+ [inside]
  thymidine transport in via sodium symport, rxn10892; BiGG THMDt4; Rhea 69891, 69892, 69893, 69894
Uridine [outside] + Na+ [outside] <=> Uridine [inside] + Na+ [inside]
  uridine transport in via sodium symport, rxn10895; BiGG URIt4; Rhea 69887, 69888, 69889, 69890